Hyoscyamine methylbromide (JAN)
KEGG drug D01648

Properties
* Formula: C18H26NO3. Br
* Exact mass: 383.1096
* Mol weight: 384.31

Efficacy
* Antispasmodic, Muscarinic acetylcholine receptor antagonist

Pathways of the targets
* Calcium signaling pathway (hsa04020)
* Neuroactive ligand-receptor interaction (hsa04080)
* Cholinergic synapse (hsa04725)
* Salivary secretion (hsa04970)
* Gastric acid secretion (hsa04971)

Interactions
* Drug interaction

Class
* Neuropsychiatric agent
* DG01491  Muscarinic cholinergic receptor antagonist

Classification
* Anatomical Therapeutic Chemical (ATC) classification > A ALIMENTARY TRACT AND METABOLISM > A03 DRUGS FOR FUNCTIONAL GASTROINTESTINAL DISORDERS > A03B BELLADONNA AND DERIVATIVES, PLAIN > A03BA Belladonna alkaloids, tertiary amines > A03BA03 Hyoscyamine
* Risk category of Japanese OTC drugs > Second-class OTC drugs > Inorganic and organic chemicals > Hyoscyamine methylbromide
* Drug groups > Neuropsychiatric agent > DG01491  Muscarinic cholinergic receptor antagonist > DG00053  Hyoscyamine
* Target-based classification of drugs > G Protein-coupled receptors > Rhodopsin family > Acetylcholine (muscarinic) > CHRM

Comment
* Tropane derivative
* Same as: C13109
* ATC code: A03BA03
* Chemical structure group: DG00053

Cross-references
* PubChem: 7848711
* LigandBox: D01648
